ACKR4: pathway-derived functional interactions
Reactome functional interaction network. Organism: Homo sapiens.

- ACKR4 is functionally linked, without direction, to [same complex, shared input] CCL19, CCL21, CCL25.